MNXR184319: arginine--tRNA ligase

Reaction: diphosphate + AMP = ATP + L-arginine + a tRNAArg
Not balanced or not checked.
EC numbers: 6.1.1.19 (arginine--tRNA ligase)

The same reaction in each source database:
- ModelSEED rxn41927: ATP + L-Arginine + ARG-tRNAs = PPi + AMP
